Caption: Metabolic pathway of d-glucose and l-arabinose (a) and the chromosomal gene cluster regulating l-arabinose utilization (b) in Corynebacterium glutamicum ATCC 31831
Paper: Metabolome analysis-based design and engineering of a metabolic pathway in Corynebacterium glutamicum to match rates of simultaneous utilization of d-glucose and l-arabinose. Hideo Kawaguchi, et al. Microb Cell Fact. 2018;17:76. PMC5956887, F1
Pathway figure: Metabolic pathway of d-glucose and l-arabinose (a) and the chromosomal gene cluster regulating l-arabinose utilization (b) in Corynebacterium glutamicum ATCC 31831
